MNXR161056: Phospholipid: diacylglycerol acyltransferase (22:6(4Z,7Z,10Z,13Z,16Z,19Z)/20:5(5Z,8Z,11Z,14Z,17Z)/20:4(5Z,8Z,11Z,14Z))

Reaction: 1,2-Diacyl-sn-glycerol(22:6(4Z,7Z,10Z,13Z,16Z,19Z)/20:5(5Z,8Z,11Z,14Z,17Z)) (MNXM1091585) + Phosphatidylcholine(18:2(9Z,12Z)/20:4(5Z,8Z,11Z,14Z)) (MNXM1093788) = 1-18:2(9Z,12Z)-2-lysophosphatidylcholine (MNXM1091653) + Triacylglycerol (22:6(4Z,7Z,10Z,13Z,16Z,19Z)/20:5(5Z,8Z,11Z,14Z,17Z)/20:4(5Z,8Z,11Z,14Z)) (MNXM1094235)
Not balanced or not checked.

The same reaction in each source database:
- BiGG PLDAGAT_DHA_EPA_ARA_PC_5_c (Phospholipid: diacylglycerol acyltransferase (22:6(4Z,7Z,10Z,13Z,16Z,19Z)/20:5(5Z,8Z,11Z,14Z,17Z)/20:4(5Z,8Z,11Z,14Z))): 1-18:2(9Z,12Z)-2-lysophosphatidylcholine + Triacylglycerol (22:6(4Z,7Z,10Z,13Z,16Z,19Z)/20:5(5Z,8Z,11Z,14Z,17Z)/20:4(5Z,8Z,11Z,14Z)) = 1,2-Diacyl-sn-glycerol(22:6(4Z,7Z,10Z,13Z,16Z,19Z)/20:5(5Z,8Z,11Z,14Z,17Z)) + Phosphatidylcholine(18:2(9Z,12Z)/20:4(5Z,8Z,11Z,14Z))
